HSPA8: innate immunity interactions
Curated in InnateDB. Organism: Homo sapiens.

ADRB2 physically associates with HSPA8 (physical association). coimmunoprecipitation, epithelial cell, embryonic kidney cell line, PMID 23798571
Aicda physically associates with HSPA8 (physical association). coimmunoprecipitation, epithelial cell, cervical cancer cell line, PMID 15634916
EEB physically associates with HSPA8 (physical association). anti bait coimmunoprecipitation, epithelial cell, prostate gland, PMID 24457600
NFAT5 forms a complex with DHX9, PARP1, EFTUD2, DDX21, HNRNPF, HNRNPM, DDX17, HSPA8, PRKDC, HSP90AB1, SNRNP200, XRCC5, HNRNPK, HNRNPU (complex assembly). anti tag coimmunoprecipitation, epithelial cell, embryonic kidney cell line, PMID 17148781
NFAT5 forms a complex with PRKDC, DHX9, DDX21, XRCC5, HNRNPM, HSPA8, HNRNPK, HNRNPF, and HSP90AB1 (complex assembly). anti tag coimmunoprecipitation, epithelial cell, embryonic kidney cell line, PMID 17148781